diterpenoid pyrones biosynthetic gene cluster (FunBGCs FBGC00204)

Organism: Macrophomina phaseolina MS6
Core enzymes: NR-PKS, TC (Pyr4), PT (UbiA), PPPS

Genes, in cluster order
- dpmpJ (MPH_09193; EKG13727.1; 546 aa, +): cytochrome P450 monooxygenase DpmpJ
- dpmpI (MPH_09194; EKG13728.1; 397 aa, -): methyltransferase DpmpI
- dpmpB (MPH_09195; EKG13729.1; 243 aa, +): terpene cyclase DpmpB
- dpmpE (MPH_09197; EKG13731.1; 470 aa, -): FAD-dependent monooxygenase DpmpE
- dpmpG (MPH_09198; EKG13732.1; 272 aa, -): short-chain dehydrogenase/reductase DpmpG
- dpmpC (317 aa, +): UbiA-like prenyltransferase DpmpC
- dpmpH (MPH_09200; EKG13734.1; 366 aa, -): short-chain dehydrogenase/reductase DpmpH
- dpmpD (321 aa, +): geranylgeranyl pyrophosphate synthase DpmpD
- dpmpA (MPH_09202; EKG13736.1; 2214 aa, +): polyketide synthase DpmpA

References: PMID 32286350, doi:10.1038/s41467-020-15664-4